PTER (Homo sapiens): relations recorded in HumanCyc
These relations were computed from reaction records, so a cited paper may support only one of the underlying steps.

PTER catalyses a step that precedes the step catalysed by SULT1A2 [PMID 447677].
PTER controls consumption of aminoparathion; aryl dialkyl phosphate; paraoxon; parathion; parathion-methyl.
PTER controls production of 4-aminophenol; 4-nitrophenolate; Dimethylthiophosphate; O,O-diethyl thiophosphate; dialkyl phosphate(1-); diethylphosphate(1-); phenols.